Hedgehog pathway is mediated by ligand HH, upon binding to PTCH the SMO inhibition is weakened, allowing its translocation to plasma membrane leading to HH pathway activation
Exploring resveratrol’s inhibitory potential on lung cancer stem cells: a scoping review of mechanistic pathways across cancer models. Alisa Raihana Saiful Hakim, et al. Med Oncol. 2025 Jul 10;42(8). PMC12245983, F6

Hedgehog pathway is mediated by ligand HH, upon binding to PTCH the SMO inhibition is weakened, allowing its translocation to plasma membrane leading to HH pathway activation. Upon activation of SMO, GLI-SuFu complex is dissociated, releasing GLI proteins into the nucleus. Gli1 is a transcription target but also a strong positive activator of downstream target genes and is used as a marker for abnormal activation of HH pathway. Gli2 has dual function of activation and inhibition while Gli3 is inhibition

Possible Homo sapiens genes, matched automatically to the figure's text: SMO, GLI1, SUFU, GLI2, GLI3
